Data on one enzyme class from the literature (BRENDA) (part 4 of 11)
Reaction: guanosine 3',5'-cyclic phosphate + H2O = GMP

Inhibitors (-) (continued):
- 2-[2-ethoxy-5-[(4-ethylpiperazin-1-yl)sulfonyl]phenyl]-5-methyl-7-propylimidazo[5,1-f][1,2,4]triazin-4(3H)-one (vardenafil); Homo sapiens [Eros 2008]
- 2-bromo-5-ethyl-7,8-dihydro-1-[(4-hydroxyphenyl)methyl]-7(R)-(phenylmethyl)-1H-imidazo[2,1-b]purin-4(5H)-one; Homo sapiens [Zhang 2004]
- 2-cyclohexyl-2-methyl-N1-[3-(2-oxo-1,2-dihydro-6-quinolyl,oxy)propyl]-1-hydrazinecarboxamide (IC50: 0.0027 mM, PDE5); Bos taurus [Sudo 2000]
- 2-methoxy-7-methyl-9-propylimidazo[1,5-a]pyrido[3,2-e]pyrazin-6(5H)-one; Homo sapiens [Eros 2008]
- 3',5'-cAMP; Rattus norvegicus, vertebrata, Cavia porcellus, Bacillus licheniformis [Francis 1988, Yamazaki 1988a, Methven 1980, Hwang 1974]
- 3',5'-cAMP (20% inhibition at 0.1 mM, 50% inhibition at 1 mM); Bombyx mori [Morishima 1975]
- 3',5'-cIMP; Bombyx mori [Morishima 1975]
- 3,7-dihydro-8-[(1-hydroxymethyl)-3-cyclopenten-1-yl]amino-7-[(4-methoxyphenyl)methyl]-1,3-dimethyl-1H-purine-2,6-dione; Homo sapiens [Zhang 2004]
- 3-(4-ethylpiperazin-1-yl)-7-(6-methoxypyridin-3-yl)-1-(2-propoxyethyl)pyrido[3,4-b]pyrazin-2(1H)-one; Rattus norvegicus [Hughes 2010]
- 3-([2-[(2-hydroxyethyl)amino]ethyl]amino)-7-(6-methoxypyridin-3-yl)-1-(2-propoxyethyl)pyrido[3,4-b]pyrazin-2(1H)-one; Rattus norvegicus [Hughes 2010]
- 3-(cyclopentylmethoxy)-N-(2,6-dichlorophenyl)-4-methoxybenzamide (piclamilast); Homo sapiens [Eros 2008]
- 3-(cyclopropylmethoxy)-N-(2,6-dichlorophenyl)-4-(difluoromethoxy)benzamide (roflumilast); Homo sapiens [Eros 2008]
- 3-[(1R,4R)-2,5-diazabicyclo[2.2.1]hept-2-yl]-7-(6-methoxypyridin-3-yl)-1-(2-propoxyethyl)pyrido[3,4-b]pyrazin-2(1H)-one; Rattus norvegicus [Hughes 2010]
- 3-[(2-aminoethyl)amino]-7-(6-methoxypyridin-3-yl)-1-(2-propoxyethyl)pyrido[3,4-b]pyrazin-2(1H)-one; Rattus norvegicus [Hughes 2010]
- 3-[(6-deoxy-alpha-L-mannopyranosyl)oxy]-5-hydroxy-8-(1-hydroxy-2-methylprop-2-en-1-yl)-2-(4-methoxyphenyl)-4-oxo-3,4-dihydro-2H-chromen-7-yl beta-D-glucopyranoside; Homo sapiens [Chen 2009]
- 3-[(trans-4-hydroxycyclohexyl)amino]-7-(6-methoxypyridin-3-yl)-1-(2-propoxyethyl)pyrido[3,4-b]pyrazin-2(1H)-one; Rattus norvegicus [Hughes 2010]
- 3-[4-(2,2-dihydroxypropyl)-1,4-diazepan-1-yl]-7-(6-methoxypyridin-3-yl)-1-(2-propoxyethyl)pyrido[3,4-b]pyrazin-2(1H)-one; Rattus norvegicus [Hughes 2010]
- 3-[4-(2-hydroxyethyl)-1,4-diazepan-1-yl]-7-(6-methoxypyridin-3-yl)-1-(2-propoxyethyl)pyrido[3,4-b]pyrazin-2(1H)-one; Rattus norvegicus [Hughes 2010]
- 3-[4-(2-hydroxyethyl)piperazin-1-yl]-7-(6-methoxypyridin-3-yl)-1-(2-propoxyethyl)pyrido[3,4-b]-pyrazin-2(1H)-one; Rattus norvegicus [Hughes 2010]
- 3-[4-(2-hydroxyethyl)piperazin-1-yl]-7-(6-methoxypyridin-3-yl)-1-(2-propoxyethyl)pyrido[3,4-b]pyrazin-2(1H)-one (a potent, orally active, brain penetrant inhibitor of phosphodiesterase 5); Rattus norvegicus [Hughes 2010]
- 3-[4-(3-hydroxypropyl)-1,4-diazepan-1-yl]-7-(6-methoxypyridin-3-yl)-1-(2-propoxyethyl)pyrido[3,4-b]pyrazin-2(1H)-one; Rattus norvegicus [Hughes 2010]
- 3-[4-(3-hydroxypropyl)piperazin-1-yl]-7-(6-methoxypyridin-3-yl)-1-(2-propoxyethyl)pyrido[3,4-b]pyrazin-2(1H)-one; Rattus norvegicus [Hughes 2010]
- 3-[4-[(2R)-2-hydroxypropyl]-1,4-diazepan-1-yl]-7-(6-methoxypyridin-3-yl)-1-(2-propoxyethyl)pyrido[3,4-b]pyrazin-2(1H)-one; Rattus norvegicus [Hughes 2010]
- 3-[4-[(2R,3R)-3-hydroxybutan-2-yl]-1,4-diazepan-1-yl]-7-(6-methoxypyridin-3-yl)-1-(2-propoxyethyl)pyrido[3,4-b]pyrazin-2(1H)-one; Rattus norvegicus [Hughes 2010]
- 3-[4-[(2S)-2-hydroxypropyl]-1,4-diazepan-1-yl]-7-(6-methoxypyridin-3-yl)-1-(2-propoxyethyl)pyrido[3,4-b]pyrazin-2(1H)-one; Rattus norvegicus [Hughes 2010]
- 3-[4-[(2S,3R)-3-hydroxybutan-2-yl]-1,4-diazepan-1-yl]-7-(6-methoxypyridin-3-yl)-1-(2-propoxyethyl)pyrido[3,4-b]pyrazin-2(1H)-one; Rattus norvegicus [Hughes 2010]
- 3-ethyl-5-(4-methyl-1,4-diazepan-1-yl)-N-(pyrimidin-4-yl)-1-[2-(2,2,2-trifluoroethoxy)ethyl]-1H-pyrazolo[4,3-d]pyrimidin-7-amine; Homo sapiens [Tollefson 2010]
- 3-ethyl-5-(morpholin-4-yl)-N-(pyrimidin-4-yl)-1-[2-(2,2,2-trifluoroethoxy)ethyl]-1H-pyrazolo[4,3-d]pyrimidin-7-amine; Homo sapiens [Tollefson 2010]
- 3-ethyl-5-(piperazin-1-yl)-1-(2-propoxyethyl)-N-(pyridin-2-yl)-1H-pyrazolo[4,3-d]pyrimidin-7-amine; Homo sapiens [Tollefson 2010]
- 3-ethyl-5-(piperazin-1-yl)-1-[2-(propan-2-yloxy)ethyl]-N-(pyridin-2-yl)-1H-pyrazolo[4,3-d]pyrimidin-7-amine; Homo sapiens [Tollefson 2010]
- 3-ethyl-5-(piperazin-1-yl)-N-(pyridin-2-yl)-1-[2-(2,2,2-trifluoroethoxy)ethyl]-1H-pyrazolo[4,3-d]pyrimidin-7-amine; Homo sapiens [Tollefson 2010]
- 3-ethyl-5-(piperazin-1-yl)-N-(pyrimidin-4-yl)-1-[2-(2,2,2-trifluoroethoxy)ethyl]-1H-pyrazolo[4,3-d]pyrimidin-7-amine; Homo sapiens [Tollefson 2010]
- 3-ethyl-5-[(3R)-3-methylpiperazin-1-yl]-N-(pyrimidin-4-yl)-1-[2-(2,2,2-trifluoroethoxy)ethyl]-1H-pyrazolo[4,3-d]pyrimidin-7-amine; Homo sapiens [Tollefson 2010]
- 3-ethyl-N-(4-fluorophenyl)-5-(piperazin-1-yl)-1-[2-(2,2,2-trifluoroethoxy)ethyl]-1H-pyrazolo[4,3-d]pyrimidin-7-amine; Homo sapiens [Tollefson 2010]
- 3-ethyl-N-(4-methylpyridin-2-yl)-5-(piperazin-1-yl)-1-[2-(2,2,2-trifluoroethoxy)ethyl]-1H-pyrazolo[4,3-d]pyrimidin-7-amine; Homo sapiens [Tollefson 2010]
- 3-ethyl-N-(6-methylpyridin-2-yl)-5-(piperazin-1-yl)-1-[2-(2,2,2-trifluoroethoxy)ethyl]-1H-pyrazolo[4,3-d]pyrimidin-7-amine; Homo sapiens [Tollefson 2010]
- 3-ethyl-N5-(1-methylpiperidin-4-yl)-N7-(pyrimidin-4-yl)-1-[2-(2,2,2-trifluoroethoxy)ethyl]-1H-pyrazolo[4,3-d]pyrimidine-5,7-diamine; Homo sapiens [Tollefson 2010]
- 3-isobutyl-1-methyl-8-methoxymethylxanthine; Bos taurus [Thomas 1990]
- 3-isobutyl-1-methylxanthine; vertebrata, Cavia porcellus, Bos taurus, Homo sapiens, Sus scrofa, Plasmodium falciparum, Mus musculus, Rattus norvegicus [Yamazaki 1988a, Methven 1980, Srivastava 1995, Thomas 1990, Wang 2003, Zhang 2004, Zoraghi 2007, Sasseville 2008, Barren 2009, Taylor 2008, Guo 2015]
- 3-isobutyl-1-methylxanthine (0.0054 mM, 50% inhibition); Oryctolagus cuniculus [Wang 2001]
- 3-isobutyl-1-methylxanthine (0.0058 mM, 50% inhibition); Canis lupus familiaris, Homo sapiens [Wang 2001]
- 3-isobutyl-1-methylxanthine (0.06 mM, 50% inhibition); Dictyostelium discoideum [Kuwayama 2001]
- 3-isobutyl-1-methylxanthine (IBMX, a PDE6 inhibitor); Mus musculus [Tsang 2011]
- 3-isobutyl-1-methylxanthine (IC50: 0.032 mM); Strongylocentrotus purpuratus [Su 2006]
- 3-isobutyl-1-methylxanthine (the inhibitor binds to a subpocket that comprises key residues Val782, Ph2786, Gln817 and Phe820 of PDE5A1. This subpocket may be a common site for binding nonselective inhibitors); Homo sapiens [Huai 2004]
- 3-methyl-5-[(3R)-3-methylpiperazin-1-yl]-N-(pyrimidin-4-yl)-1-[2-(2,2,2-trifluoroethoxy)ethyl]-1H-pyrazolo[4,3-d]pyrimidin-7-amine; Homo sapiens [Tollefson 2010]
- 3-methyl-5-[(3S)-3-methylpiperazin-1-yl]-N-(pyrimidin-4-yl)-1-[2-(2,2,2-trifluoroethoxy)ethyl]-1H-pyrazolo[4,3-d]pyrimidin-7-amine; Homo sapiens [Tollefson 2010]
- 3-methyl-N-(4-methylpyridin-2-yl)-5-(piperazin-1-yl)-1-[2-(2,2,2-trifluoroethoxy)ethyl]-1H-pyrazolo[4,3-d]pyrimidin-7-amine; Homo sapiens [Tollefson 2010]
- 3-methyl-N-(6-methylpyridin-2-yl)-5-(piperazin-1-yl)-1-[2-(2,2,2-trifluoroethoxy)ethyl]-1H-pyrazolo[4,3-d]pyrimidin-7-amine; Homo sapiens [Tollefson 2010]
- 4-(1,3-benzodioxol-5-ylmethoxy)-2-(1H-imidazol-1-yl)-5-phenylpyrimidine; Homo sapiens [Eros 2008]
- 4-(3-Butoxy-4-methoxybenzyl)-2-imidazolidinone (Ro20-1724); Cavia porcellus [Chan 2008]
- 4-[3-ethyl-7-(pyrimidin-4-ylamino)-1-[2-(2,2,2-trifluoroethoxy)ethyl]-1H-pyrazolo[4,3-d]pyrimidin-5-yl]piperazin-2-one; Homo sapiens [Tollefson 2010]
- 4-[7-hydroxy-8-[5-hydroxy-5-methyl-2-(1-methylethenyl)hexyl]-5-methoxy-4H-chromen-2-yl]benzene-1,3-diol; Homo sapiens [Eros 2008]
- 4-cyano-4-[3-(cyclopentyloxy)-4-methoxyphenyl]cyclohexanecarboxylic acid (cilomilast); Homo sapiens [Eros 2008]
- 5-(1,4-diazepan-1-yl)-3-ethyl-N-(pyrimidin-4-yl)-1-[2-(2,2,2-trifluoroethoxy)ethyl]-1H-pyrazolo[4,3-d]pyrimidin-7-amine; Homo sapiens [Tollefson 2010]
- 5-(1,4-diazepan-1-yl)-3-methyl-N-(pyrimidin-4-yl)-1-[2-(2,2,2-trifluoroethoxy)ethyl]-1H-pyrazolo[4,3-d]pyrimidin-7-amine; Homo sapiens [Tollefson 2010]
- 5-(2-propoxyphenyl)-2,3-dihydro-7H-[1,2,3]triazolo[4,5-d]pyrimidin-7-one; Mus musculus [Giorgi 1993]
- 5-(2-propoxyphenyl)-3,6-dihydro-7H-[1,2,3]triazolo[4,5-d]pyrimidin-7-one (zardaverine); Homo sapiens [Eros 2008]
- 5-ethyl-7,8-dihydro-2,7(R)-bis(phenylmethyl)-1H-imidazo[2,1-b]purin-4(5H)-one; Homo sapiens [Zhang 2004]
- 6-(3-(3-cyclooctyl-3-((1R,2R)-2-hydroxycyclohexyl)ureido)-propoxy)-2(1H)-quinolinone (IC50: 0.0025 mM, PDE5); Bos taurus [Sudo 2000]
- 6-benzo[1,3]dioxol-5-yl-2-methyl-2,3,6,7,12,12a-hexahydropyrazinol[1',2':1,6]pyrido[3,4-b]indole-1,4-dione (trivial name tadalafil or Cialis); Homo sapiens [Sung 2003]
- 6-deoxy-3-O-[6-deoxy-4-O-[7-(beta-D-glucopyranosyloxy)-5-hydroxy-2-(3-hydroxy-4-methoxyphenyl)-8-(2-methylprop-1-en-1-yl)-4-oxo-3,4-dihydro-2H-chromen-3-yl]-alpha-L-mannopyranosyl]-alpha-L-mannopyranose; Homo sapiens [Chen 2009]
- 7-(6-methoxypyridin-3-yl)-3-(piperazin-1-yl)-1-(2-propoxyethyl)pyrido[3,4-b]pyrazin-2(1H)-one; Rattus norvegicus [Hughes 2010]
- 8-(5-[[4-(2-hydroxyethyl)-1,4-diazepan-1-yl]sulfonyl]-2-propoxyphenyl)-6-propyl-6,6a,9,9a-tetrahydro-5H-[1,2,4]triazolo[3,4-i]purin-5-one; Homo sapiens [Eros 2008]
- 8-bromo-1-ethyl-3,7-dihydro-7-[(4-methoxyphenyl)methyl]-3-(2-methylpropyl)-1H-purine-2,6-dione; Homo sapiens [Zhang 2004]
- 8-methoxymethyl-isobutylmethylxanthine (inhibits isoform PDE5, is 3times more potent in inhibiting PDE5 than PDE1); Bos taurus [Goncalves 2009]
- 9-[(3-chloro-4-methoxybenzyl)amino]-3-ethyl-N-methyl-3H-pyrazolo[4',3':5,6]pyrido[3,4-d]pyridazine-6-carboxamide; Homo sapiens [Eros 2008]
- [4-[(1S,2S)-2-(2H-1,3-benzodioxol-5-yl)cyclopropane-1-carbonyl]piperazin-1-yl](1H-indol-2-yl)methanone (ZINC44448076); Homo sapiens [Kay?k 2017]
- [4-[(1S,2S)-2-(2H-1,3-benzodioxol-5-yl)cyclopropane-1-carbonyl]piperazin-1-yl](1H-indol-3-yl)methanone (ZINC44448130); Homo sapiens [Kay?k 2017]
- amentoflavone (IC50: 0.0117 mM); Homo sapiens [Dell'Agli 2006]
- amrinone (IC50: 0.2296 mM, PDE5); Bos taurus [Sudo 2000]
- ATP (slight inhibition at 1 mM); Bombyx mori [Morishima 1975]
- avanafil (TA-1790, highly selective inhibitor of PDE5); Homo sapiens [Gur 2008]
- BAY 60-7550; Rattus norvegicus [Rutten 2007]
- BAY 73-6691 (specific PDE9A inhibitor); Homo sapiens [Almeida 2008]
- benzamidenafil (i.e. N-(3,4-dimethoxy benzyl)-2-[[(1R,S)-2-hydroxy-1-methylethyl]amino]-5-nitrobenzamide, potent and specific inhibitor of PDE-5); Homo sapiens [Zou 2008]
- bilobetin (IC50: 0.00152 mM); Homo sapiens [Dell'Agli 2006]
- Ca2+ (inhibitory at 1 mM together with Mg2+ below 0.1 mM); Cavia porcellus [Methven 1980]
- Caffeine; Cavia porcellus, Bombyx mori [Methven 1980, Morishima 1975]
- cAMP (inhibition at high concentrations); Dictyostelium [Bosgraaf 2002]
- carboxyamidotriazole (non-selective inhibition); Mus musculus, Rattus norvegicus [Guo 2015]
- cGMP (inhibition above 0.001 mM); Dictyostelium [Bosgraaf 2002]
- chamomile (weak, but still statistically significant inhibition of PDE5A1); Homo sapiens [Maschi 2008]
- CHAPS; Strongylocentrotus purpuratus [Utarabhand 1993]
- Cilostamide; Bos taurus, Homo sapiens, Rattus norvegicus [Thomas 1990, Filippi 2007]
- Cilostamide (IC50: 0.006 mM, PDE5); Homo sapiens [O'Grady 2002]
- Cilostamide (IC50: 0.0152 mM, PDE5); Bos taurus [Sudo 2000]
- cilostazol (IC50: 0.0044 mM, PDE5); Bos taurus [Sudo 2000]
- Colchicine; Bos taurus [Caretta 1986]
- cone Pgamma subunit (PDE6C is potently inhibited by the recombinant cone and rod Pgamma-subunits with slight selectivity for the cone Pgamma); Homo sapiens [Muradov 2009]
- CP461; Homo sapiens [Liu 2002]
- delphinidin; Homo sapiens [Dell'Agli 2005]
- delphinidin 3-glucoside; Homo sapiens [Dell'Agli 2005]
- deltarasin; Homo sapiens [Kuechler 2018]
- deltazinone 1; Homo sapiens [Kuechler 2018]
- dibutyryl 3',5'-cAMP; Bombyx mori [Morishima 1975]
- dioclein (dioclein is at least 11times more potent in inhibiting calmodulin-activated PDE1 than other PDE types. Among PDE1-PDE5, dioclein is at least 11fold more selective for the activated PDE1 isoform compared to PDE5 (16fold)); Bos taurus [Goncalves 2009]
- diosmetin (IC50: 0.015 mM, PDB5); Cavia porcellus [Ko 2004]
- dipyridamole; Bos taurus, Homo sapiens, Rattus norvegicus [Thomas 1990, Filippi 2007]
- dipyridamole (0.00075 mM, 50% inhibition); Homo sapiens [Wang 2001]
- dipyridamole (0.0012 mM, 50% inhibition); Oryctolagus cuniculus [Wang 2001]
- dipyridamole (0.0013 mM, 50% inhibition); Canis lupus familiaris [Wang 2001]
- dipyridamole (IC50: 0.00026 mM, PDE5); Bos taurus [Sudo 2000]
- dipyridamole (IC50: 0.022 mM); Plasmodium falciparum [Yuasa 2005]
- dipyridamole (IC50: 0.023 mM); Strongylocentrotus purpuratus [Su 2006]
- dipyridamole (PDE5 is specifically inhibited by dipyridamole); Homo sapiens [Santos-Silva 2008]
- E4021; Homo sapiens [Liu 2002, Zhang 2004]
- E4021 (IC50: 0.046 mM); Plasmodium falciparum [Yuasa 2005]
- EDTA; Cavia porcellus, Bos taurus [Methven 1980, Caretta 1986]
- EDTA (0.5 mM, 35% inhibition of activity in the absence of a divalent metal ion); Homo sapiens [Wang 2003]
- EDTA (completely inhibits at 10 mM); Bombyx mori [Morishima 1975]
- Evo48 (potent inhibitor of PDE5); Homo sapiens [Chen 2009]
- exisulind; Homo sapiens [Liu 2002]
- fructose 1,6-bisphosphate; Bacillus licheniformis [Hwang 1974]
- fructose 6-phosphate; Bacillus licheniformis [Hwang 1974]
- genistein (IC50: 0.073 mM, PDB5); Cavia porcellus [Ko 2004]
- ginkgetin (IC50: 0.00059 mM); Homo sapiens [Dell'Agli 2006]
- GTP (slight inhibition at 1 mM); Bombyx mori [Morishima 1975]
- histone; Bos taurus [Artemyev 1992]
- Inhibitor protein; Lithobates catesbeianus, Bos taurus [Whalen 1990, Arshavsky 1992, Oppert 1991b]
- Inhibitor protein (gamma-subunit of enzyme); Bos taurus, Lithobates grylio, Rhinella marina [Hurley 1982a, Hurley 1982b, Whalen 1990, Oppert 1991a, Natochin 1996, Arshavsky 1992, Udovichenko 1993, Tar 1994, Oppert 1991c]
- Inhibitor protein (gamma-subunit of enzyme; inhibitory in the dark); Bos taurus [Artemyev 1996, Artemyev 1992, Otto-Bruc 1993]
- inhibitory gamma subunit of PDE (i.e. Pgamma); Rana sp. [Cote 2000]
- Lubrol Px; Strongylocentrotus purpuratus [Utarabhand 1993]
- luteolin (IC50: 0.0193 mM, PDB5); Cavia porcellus [Ko 2004]
- malvidin (IC50: 0.0354 mM); Homo sapiens [Dell'Agli 2005]
- malvidin-3-O-beta-glucoside (IC50: 0.0116 mM); Homo sapiens [Dell'Agli 2005]
- methyl 2-[(3-oxo-2,3-dihydro-4H-1,4-benzoxazin-4-yl)acetyl]-2,3,4,5-tetrahydro-1H-pyrido[4,3-b]indole-8-carboxylate (ZINC29158966); Homo sapiens [Kay?k 2017]
- Mg2+ (inhibitory below 0.1 mM together with Ca2+ at 1 mM); Cavia porcellus [Methven 1980]
- Milrinone (IC50: 0.0491 mM, PDE5); Bos taurus [Sudo 2000]
- MY-5445 (inhibition significantly increases contractility in hypertrophied myocardium); Rattus norvegicus [Nagendran 2007]
- N-(3-chloro-4-methoxybenzyl)-2-pyridin-4-yl-5,6,7,8-tetrahydropyrido[4',3':4,5]thieno[2,3-d]pyrimidin-4-amine; Homo sapiens [Eros 2008]
- N-(3-chloro-4-methoxybenzyl)-3-ethyl-6-(pyridin-4-ylmethyl)-3H-pyrazolo[4',3':5,6]pyrido[3,4-d]pyridazin-9-amine; Homo sapiens [Eros 2008]
- N-[(1S)-1-[1-(2H-1,3-benzodioxole-5-carbonyl)piperidin-4-yl]-2-oxo-2-(pyrrolidin-1-yl)ethyl]-2-methylbenzamide (ZINC36210867); Homo sapiens [Kay?k 2017]
- N-[(S)-[(3R)-1-(2H-1,3-benzodioxole-5-carbonyl)piperidin-3-yl](pyridin-2-yl)methyl]acetamide (ZINC19020327); Homo sapiens [Kay?k 2017]
- N-[3-(1,3-dimethyl-4-oxo-4,5-dihydro-1H-pyrazolo[3,4-d]pyrimidin-6-yl)-4-propoxyphenyl]methanesulfonamide; Homo sapiens [Eros 2008]
- N-[3-(4-oxo-3,4-dihydro[1]benzofuro[3,2-d]pyrimidin-2-yl)-4-propoxyphenyl]morpholine-4-carboxamide; Homo sapiens [Eros 2008]
- N-[3-(4-oxo-3,4-dihydrothieno[3,2-d]pyrimidin-2-yl)-4-propoxyphenyl]piperidine-1-carboxamide; Homo sapiens [Eros 2008]
- N-[[(2S)-2,3-dihydro-1,4-benzodioxin-2-yl]methyl]-4-(2,5-dioxopyrrolidin-1-yl)-N-methylbenzamide (ZINC23183710); Homo sapiens [Kay?k 2017]
- N5-(2-aminoethyl)-3-ethyl-N7-(pyrimidin-4-yl)-1-[2-(2,2,2-trifluoroethoxy)ethyl]-1H-pyrazolo[4,3-d]pyrimidine-5,7-diamine; Homo sapiens [Tollefson 2010]
- Nonidet P-40; Strongylocentrotus purpuratus [Utarabhand 1993]
- octyl glucoside; Strongylocentrotus purpuratus [Utarabhand 1993]
- papaverine; Cavia porcellus [Methven 1980]
- Pb2+; Bos taurus [Srivastava 1995]
- peonidin; Homo sapiens [Dell'Agli 2005]
- peonidin 3-glucoside; Homo sapiens [Dell'Agli 2005]
- petunidin; Homo sapiens [Dell'Agli 2005]
- petunidin 3-glucoside; Homo sapiens [Dell'Agli 2005]
- PF-3717842 (high-affinity phosphodiesterase-5 inhibitor); Rattus norvegicus [Dadvar 2009]
- PF-4540124; Rattus norvegicus [Dadvar 2009]
- Pgamma-inhibitory peptide; Bos taurus [Barren 2009]
- Pgamma-inhibitory peptide Pgamma63-87; Bos taurus [Barren 2009]
- Pgamma-inhibitory peptide Pgamma70-87; Bos taurus [Barren 2009]
- PgammaPDE6 (regulatory subunit of PDE6, inhibition of catalytic activity); Lithobates pipiens [Yamazaki 2002]
- phosphate buffer; Bacillus licheniformis [Hwang 1974]
- quercetin-3,5,7,3',4'-O-pentamethylether; Cavia porcellus [Chan 2008]
- quercetin-3-O-methyl-5,7,3',4'-O-tetraacetate; Cavia porcellus [Chan 2008]
- quercetin-3-O-methylether; Cavia porcellus [Chan 2008]
- quinazolinamine (IC50: 0.000021 mM, PDE5); Homo sapiens [O'Grady 2002]
- rod Pgamma subunit (PDE6C is potently inhibited by the recombinant cone and rod Pgamma-subunits with slight selectivity for the cone Pgamma); Homo sapiens [Muradov 2009]
- rolipram; Bos taurus, Rattus norvegicus, Cavia porcellus [Thomas 1990, Rutten 2007, Chan 2008]
- RP-73401 (IC50: 0.0089 mM, PDE5); Homo sapiens [O'Grady 2002]
- SCH 51866 (0.0029 mM, 50% inhibition of PDE9A5, 0.0033 mM, 50% inhibition of PDE9A1); Homo sapiens [Wang 2003]
- sciadopitysin (IC50: 0.00324 mM); Homo sapiens [Dell'Agli 2006]
- sequoiaflavone (IC50: 0.0199 mM); Homo sapiens [Dell'Agli 2006]

Enzyme: EC 3.1.4.35: 3',5'-cyclic-GMP phosphodiesterase.

References:
[Giorgi 1993] Giorgi, M.; Caniglia, C.; Scarsella, G.; Augusti-Tocco, G. Characterization of 3':5' cyclic nucleotide phosphodiesterase activities of mouse neuroblastoma N18TG2 cells (1993), FEBS Lett., 324, 76-80.
[Francis 1988] Francis, S.H.; Corbin, J.D. Purification of cGMP-binding protein phosphodiesterase from rat lung (1988), Methods Enzymol., 159, 722-729.
[Yamazaki 1988a] Yamazaki, A.; Bitensky, M.W.; Casnellie, J.E. Photoaffinity labeling of high-affinity cGMP-specific noncatalytic binding sites on cGMP phosphodiesterase of rod outer segments (1988), Methods Enzymol., 159, 730-736.
[Hurley 1982a] Hurley, J.B.; Stryer, L. Purification and characterization of the gamma regulatory subunit of the cyclic GMP phosphodiesterase from retinal rod outer segments (1982), J. Biol. Chem., 257, 11094-11099.
[Hurley 1982b] Hurley, J.B. Isolation and assay of a phosphodiesterase inhibitor from retinal rod outer segments (1982), Methods Enzymol., 81, 542-547.
[Methven 1980] Methven, P.; Lemon, M.; Bhoola, K. The metabolism of cyclic nucleotides in the guinea-pig pancreas. Cyclic AMP phosphodiesterase and cyclic GMP phosphodiesterase (1980), Biochem. J., 186, 491-498.
[Morishima 1975] Morishima, I. Cylic nucleotide phosphodiesterase in silkworm. Characterization of cyclic GMP phosphodiesterase (1975), Biochim. Biophys. Acta, 410, 310-317.
[Hwang 1974] Hwang, T.C.; Clark, V.L.; Bernlohr, R.W. Guanosine 3',5'-cyclic monophosphate phosphodiesterase activity of Bacillus licheniformis (1974), Biochem. Biophys. Res. Commun., 58, 707-713.
[Caretta 1986] Caretta, A.; Stein, P.J. Light- and nucleotide-dependent binding of phosphodiesterase to rod disk membranes: correlation with light-scattering changes and vesicle aggregation (1986), Biochemistry, 25, 2335-2341.
[Artemyev 1996] Artemyev, N.O.; Natochin, M.; Busman, M.; Schey, K.L.; Ha mM, H.E. Mechanism of photoreceptor cGMP phosphodiesterase inhibition by its gamma subunits (1996), Proc. Natl. Acad. Sci. USA, 93, 5407-5412.
[Artemyev 1992] Artemyev, N.O.; Hamm, H.E. Two-site high-affinity interaction between inhibitory and catalytic subunits of rod cyclic GMP phosphodiesterase (1992), Biochem. J., 283, 273-279.
[Whalen 1990] Whalen, M.M.; Bitensky, M.W.; Takemoto, D.J. The effect of the gamma-subunit of the cyclic GMP phosphodiesterase of bovine and frog (Rana catesbiana) retinal rod outer segments on the kinetic parameters of the enzyme (1990), Biochem. J., 265, 655-658.
[Srivastava 1995] Srivastava, D.; Fox, D.A.; Hurwitz, R.L. Effects of magnesium on cyclic GMP hydrolysis by the bovine retinal rod cyclic GMP phosphodiesterase (1995), Biochem. J., 308, 653-658.
[Oppert 1991a] Oppert, B.; Cunnick, J.M.; Hurt, D.; Tamoto, D.J. Identification of the retinal cyclic GMP phosphodiesterase inhibitory gamma-subunit interaction sites on the catalytic alpha-subunit (1991), J. Biol. Chem., 266, 16607-16613.
[Thomas 1990] Thomas, M.K.; Francis, S.H.; Corbin, J.D. Characterization of a purified bovine lung cGMP-binding cGMP phosphodiesterase (1990), J. Biol. Chem., 265, 14964-14970.
[Natochin 1996] Natochin, M.; Artemyev, N.O. An interface of interaction between photoreceptor cGMP phosphodiesterase catalytic subunits and inhibitory gamma subunits (1996), J. Biol. Chem., 271, 19964-19969.
[Arshavsky 1992] Arshavsky, V.Y.; Dumke, C.L.; Bownds, M.D. Noncatalytic cGMP-binding sites of amphibian rod cGMP phosphodiesterase control interaction with its inhibitory gamma-subunits (1992), J. Biol. Chem., 267, 24501-24507.
[Udovichenko 1993] Udovichenko, I.P.; Cunnick, J.; Gonzales, K.; Takemoto, D.J. Phosphorylation of bovine rod photoreceptor cyclic GMP phosphodiesterase (1993), Biochem. J., 295, 49-55.
[Tar 1994] Tar, A.; Ting, T.D.; Ho, Y.K. Purification of bovine retinal cGMP phosphodiesterase (1994), Methods Enzymol., 238, 3-12.
[Otto-Bruc 1993] Otto-Bruc, A.; Antonny, B.; Vuong, T.M.; Chardin, P.; Chabre, M. Interaction between the retinal cyclic GMP phosphodiesterase inhibitor and transducin. Kinetics and affinity studies (1993), Biochemistry, 32, 8636-8645.
[Oppert 1991b] Oppert, B.; Gonzalez, K.; Hurt, D.; Cunnick, J.; Takemoto, D. Retinal cyclic-GMP phosphodiesterase gamma-subunit: use of mutant synthetic peptides to define function (1991), Biochem. Biophys. Res. Commun., 181, 306-309.
[Oppert 1991c] Oppert, B.; Takemoto, D.J. Identification of the gamma-subunit interaction sites in the retinal cyclic-GMP phosphodiesterase gamma-subunit (1991), Biochem. Biophys. Res. Commun., 178, 474-479.
[Utarabhand 1993] Utarabhand, P. Partial purification of cyclic guanosine monophosphate phosphodiesterase from sea urchin (Strongylocentrotus purpuratus) sperm (1993), Comp. Biochem. Physiol. B, 104, 577-581.
[Kuwayama 2001] Kuwayama, H.; Snippe, H.; Derks, M.; Roelofs, J.; Van Haastert, P.J. Identification and characterization of DdPDE3, a cGMP-selective phosphodiesterase from Dictyostelium (2001), Biochem. J., 353, 635-644.
[Sudo 2000] Sudo, T.; Tachibana, K.; Toga, K.; Tochizawa, S.; Inoue, Y.; Kimura, Y.; Hidaka, H. Potent effects of novel anti-platelet aggregatory cilostamide analogues on recombinant cyclic nucleotide phosphodiesterase isozyme activity (2000), Biochem. Pharmacol., 59, 347-356.
[Liu 2002] Liu, L.; Underwood, T.; Li, H.; Pamukcu, R.; Thompson, W.J. Specific cGMP binding by the cGMP binding domains of cGMP-binding cGMP specific phosphodiesterase (2002), Cell. Signal., 14, 45-51.
[Wang 2003] Wang, P.; Wu, P.; Egan, R.W.; Billah, M.M. Identification and characterization of a new human type 9 cGMP-specific phosphodiesterase splice variant (PDE9A5). Differential tissue distribution and subcellular localization of PDE9A variants (2003), Gene, 314, 15-27.
[Yamazaki 2002] Yamazaki, M.; Li, N.; Bondarenko, V.A.; Yamazaki, R.K.; Baehr, W.; Yamazaki, A. Binding of cGMP to GAF domains in amphibian rod photoreceptor cGMP phosphodiesterase (PDE). Identification of GAF domains in PDE alphabeta subunits and distinct domains in the PDE gamma subunit involved in stimulation of cGMP binding to GAF domains (2002), J. Biol. Chem., 277, 40675-40686.
[O'Grady 2002] O'Grady, S.M.; Jiang, X.; Maniak, P.J.; Birmachu, W.; Scribner, L.R.; Bulbulian, B.; Gullikson, G.W. Cyclic AMP-dependent Cl secretion is regulated by multiple phosphodiesterase subtypes in human colonic epithelial cells (2002), J. Membr. Biol., 185, 137-144.
[Wang 2001] Wang, P.; Wu, P.; Myers, J.G.; Stamford, A.; Egan, R.W.; Billah, M.M. Characterization of human, dog and rabbit corpus cavernosum type 5 phosphodiesterases (2001), Life Sci., 68, 1977-1987.
[Cote 2000] Cote, R.H. Kinetics and regulation of cGMP binding to noncatalytic binding sites on photoreceptor phosphodiesterase (2000), Methods Enzymol., 315, 646-672.
[Bosgraaf 2002] Bosgraaf, L.; Russcher, H.; Snippe, H.; Bader, S.; Wind, J.; Van Haastert, P.J.M. Identification and characterization of two unusual cGMP-stimulated phosphodiesterases in Dictyostelium (2002), Mol. Biol. Cell, 13, 3878-3889.
[Sung 2003] Sung, B.J.; Hwang, K.Y.; Jeon, Y.H.; Lee, J.I.; Heo, Y.S.; Kim, J.H.; Moon, J.; Yoon, J.M.; Hyun, Y.L.; Kim, E.; Eum, S.J.; Park, S.Y.; Lee, J.O.; Lee, T.G.; Ro, S.; Cho, J.M. Structure of the catalytic domain of human phosphodiesterase 5 with bound drug molecules (2003), Nature, 425, 98-102.
[Yuasa 2005] Yuasa, K.; Mi-Ichi, F.; Kobayashi, T.; Yamanouchi, M.; Kotera, J.; Kita, K.; Omori, K. PfPDE1, a novel cGMP-specific phosphodiesterase from the human malaria parasite Plasmodium falciparum (2005), Biochem. J., 392, 221-229.
[Ko 2004] Ko, W.C.; Shih, C.M.; Lai, Y.H.; Chen, J.H.; Huang, H.L. Inhibitory effects of flavonoids on phosphodiesterase isozymes from guinea pig and their structure-activity relationships (2004), Biochem. Pharmacol., 68, 2087-2094.
[Zhang 2004] Zhang, J.; Kuvelkar, R.; Wu, P.; Egan, R.W.; Billah, M.M.; Wang, P. Differential inhibitor sensitivity between human recombinant and native photoreceptor cGMP-phosphodiesterases (PDE6s) (2004), Biochem. Pharmacol., 68, 867-873.
[Dell'Agli 2005] Dell'Agli, M.; Galli, G.V.; Vrhovsek, U.; Mattivi, F.; Bosisio, E. In vitro inhibition of human cGMP-specific phosphodiesterase-5 by polyphenols from red grapes (2005), J. Agric. Food Chem., 53, 1960-1965.
[Huai 2004] Huai, Q.; Liu, Y.; Francis, S.H.; Corbin, J.D.; Ke, H. Crystal structures of phosphodiesterases 4 and 5 in complex with inhibitor 3-isobutyl-1-methylxanthine suggest a conformation determinant of inhibitor selectivity (2004), J. Biol. Chem., 279, 13095-13101.
[Su 2006] Su, Y.H.; Vacquier, V.D. Cyclic GMP-specific phosphodiesterase-5 regulates motility of sea urchin spermatozoa (2006), Mol. Biol. Cell, 17, 114-121.
[Dell'Agli 2006] Dell'Agli, M.; Galli, G.V.; Bosisio, E. Inhibition of cGMP-phosphodiesterase-5 by biflavones of Ginkgo biloba (2006), Planta Med., 72, 468-470.
[Zoraghi 2007] Zoraghi, R.; Francis, S.H.; Corbin, J.D. Critical amino acids in phosphodiesterase-5 catalytic site that provide for high-affinity interaction with cyclic guanosine monophosphate and inhibitors (2007), Biochemistry, 46, 13554-13563.
[Nagendran 2007] Nagendran, J.; Archer, S.L.; Soliman, D.; Gurtu, V.; Moudgil, R.; Haromy, A.; St Aubin, C.; Webster, L.; Rebeyka, I.M.; Ross, D.B.; Light, P.E.; Dyck, J.R.; Michelakis, E.D. Phosphodiesterase type 5 is highly expressed in the hypertrophied human right ventricle, and acute inhibition of phosphodiesterase type 5 improves contractility (2007), Circulation, 116, 238-248.
[Filippi 2007] Filippi, S.; Morelli, A.; Sandner, P.; Fibbi, B.; Mancina, R.; Marini, M.; Gacci, M.; Vignozzi, L.; Vannelli, G.B.; Carini, M.; Forti, G.; Maggi, M. Characterization and functional role of androgen-dependent PDE5 activity in the bladder (2007), Endocrinology, 148, 1019-1029.
[Rutten 2007] Rutten, K.; Prickaerts, J.; Hendrix, M.; van der Staay, F.J.; Sik, A.; Blokland, A. Time-dependent involvement of cAMP and cGMP in consolidation of object memory: studies using selective phosphodiesterase type 2, 4 and 5 inhibitors (2007), Eur. J. Pharmacol., 558, 107-112.
[Almeida 2008] Almeida, C.B.; Traina, F.; Lanaro, C.; Canalli, A.A.; Saad, S.T.; Costa, F.F.; Conran, N. High expression of the cGMP-specific phosphodiesterase, PDE9A, in sickle cell disease (SCD) and the effects of its inhibition in erythroid cells and SCD neutrophils (2008), Br. J. Haematol., 142, 836-844.
[Eros 2008] Eros, D.; Szantai-Kis, C.; Kiss, R.; Keri, G.; Hegymegi-Barakonyi, B.; Koevesdi, I.; Orfi, L. Structure-activity relationships of PDE5 inhibitors (2008), Curr. Med. Chem., 15, 1570-1585.
[Sasseville 2008] Sasseville, M.; Cote, N.; Gagnon, M.C.; Richard, F.J. Up-regulation of 3',5'-cyclic guanosine monophosphate-specific phosphodiesterase in the porcine cumulus-oocyte complex affects steroidogenesis during in vitro maturation (2008), Endocrinology, 149, 5568-5576.
[Santos-Silva 2008] Santos-Silva, A.J.; Cairrao, E.; Morgado, M.; Alvarez, E.; Verde, I. PDE4 and PDE5 regulate cyclic nucleotides relaxing effects in human umbilical arteries (2008), Eur. J. Pharmacol., 582, 102-109.
[Chan 2008] Chan, A.L.; Huang, H.L.; Chien, H.C.; Chen, C.M.; Lin, C.N.; Ko, W.C. Inhibitory effects of quercetin derivatives on phosphodiesterase isozymes and high-affinity [3H]-rolipram binding in guinea pig tissues (2008), Invest. New Drugs, 26, 417-424.
[Maschi 2008] Maschi, O.; Cero, E.D.; Galli, G.V.; Caruso, D.; Bosisio, E.; DellAgli, M. Inhibition of human cAMP-phosphodiesterase as a mechanism of the spasmolytic effect of Matricaria recutita L (2008), J. Agric. Food Chem., 56, 5015-5020.
[Goncalves 2009] Goncalves, R.L.; Lugnier, C.; Keravis, T.; Lopes, M.J.; Fantini, F.A.; Schmitt, M.; Cortes, S.F.; Lemos, V.S. The flavonoid dioclein is a selective inhibitor of cyclic nucleotide phosphodiesterase type 1 (PDE1) and a cGMP-dependent protein kinase (PKG) vasorelaxant in human vascular tissue (2009), Eur. J. Pharmacol., 620, 78-83.
[Chen 2009] Chen, C.Y.; Chang, Y.H.; Bau, D.T.; Huang, H.J.; Tsai, F.J.; Tsai, C.H.; Chen, C.Y. Discovery of potent inhibitors for phosphodiesterase 5 by virtual screening and pharmacophore analysis (2009), Acta Pharmacol. Sin., 30, 1186-1194.
[Tollefson 2010] Tollefson, M.B.; Acker, B.A.; Jacobsen, E.J.; Hughes, R.O.; Walker, J.K.; Fox, D.N.; Palmer, M.J.; Freeman, S.K.; Yu, Y.; Bond, B.R. 1-(2-(2,2,2-Trifluoroethoxy)ethyl)-1H-pyrazolo[4,3-d]pyrimidines as potent phosphodiesterase 5 (PDE5) inhibitors (2010), Bioorg. Med. Chem. Lett., 20, 3125-3128.
[Dadvar 2009] Dadvar, P.; Kovanich, D.; Folkers, G.E.; Rumpel, K.; Raijmakers, R.; Heck, A.J. Phosphatidylethanolamine-binding proteins, including RKIP, exhibit affinity for phosphodiesterase-5 inhibitors (2009), ChemBioChem, 10, 2654-2662.
[Barren 2009] Barren, B.; Gakhar, L.; Muradov, H.; Boyd, K.K.; Ramaswamy, S.; Artemyev, N.O. Structural basis of phosphodiesterase 6 inhibition by the C-terminal region of the gamma-subunit (2009), EMBO J., 28, 3613-3622.
[Gur 2008] Gur, S.; Sikka, S.C.; Hellstrom, W.J. Novel phosphodiesterase-5 (PDE5) inhibitors in the alleviation of erectile dysfunction due to diabetes and ageing-induced oxidative stress (2008), Expert Opin. Investig. Drugs, 17, 855-864.
[Muradov 2009] Muradov, H.; Boyd, K.K.; Haeri, M.; Kerov, V.; Knox, B.E.; Artemyev, N.O. Characterization of human cone phosphodiesterase-6 ectopically expressed in Xenopus laevis rods (2009), J. Biol. Chem., 284, 32662-32669.
[Hughes 2010] Hughes, R.O.; Rogier, D.J.; Jacobsen, E.J.; Walker, J.K.; Macinnes, A.; Bond, B.R.; Zhang, L.L.; Yu, Y.; Zheng, Y.; Rumsey, J.M.; Walgren, J.L.; Curtiss, S.W.; Fobian, Y.M.; Heasley, S.E.; Cubbage, J.W.; Moon, J.B.; Brown, D.L.; Acker, B.A.; Maddux, T.M.; Tollefson, M.B.; Mischke, B.V.; Owen, D.R.; Freskos, J.N.; Molyneaux, J.M.; Benson, A.G.; Blevis-Bal, R.M. Design, synthesis, and biological evaluation of 3-[4-(2-hydroxyethyl)piperazin-1-yl]-7-(6-methoxypyridin-3-yl)-1-(2-propoxyethyl)pyrido[3,4-b]pyrazin-2(1H)-one, a potent, orally active, brain penetrant inhibitor of phosphodiesterase 5 (PDE5) (2010), J. Med. Chem., 53, 2656-2660.
[Zou 2008] Zou, P.; Hou, P.; Oh, S.S.; Ge, X.; Bloodworth, B.C.; Low, M.Y.; Koh, H.L. Identification of benzamidenafil, a new class of phosphodiesterase-5 inhibitor, as an adulterant in a dietary supplement (2008), J. Pharm. Biomed. Anal., 47, 255-259.
[Taylor 2008] Taylor, C.J.; McRobert, L.; Baker, D.A. Disruption of a Plasmodium falciparum cyclic nucleotide phosphodiesterase gene causes aberrant gametogenesis (2008), Mol. Microbiol., 69, 110-118.
[Tsang 2011] Tsang, S.H.; Woodruff, M.L.; Lin, C.S.; Jacobson, B.D.; Naumann, M.C.; Hsu, C.W.; Davis, R.J.; Cilluffo, M.C.; Chen, J.; Fain, G.L. Effect of the ILE86TER mutation in the gamma subunit of cGMP phosphodiesterase (PDE6) on rod photoreceptor signaling (2011), Cell. Signal., 24, 181-188.
[Kuechler 2018] Kuechler, P.; Zimmermann, G.; Winzker, M.; Janning, P.; Waldmann, H.; Ziegler, S. Identification of novel PDEdelta interacting proteins (2018), Bioorg. Med. Chem., 26, 1426-1434 .
[Guo 2015] Guo, L.; Luo, L.; Ju, R.; Chen, C.; Zhu, L.; Li, J.; Yu, X.; Ye, C.; Zhang, D. Carboxyamidotriazole A novel inhibitor of both cAMP-phosphodiesterases and cGMP-phosphodiesterases (2015), Eur. J. Pharmacol., 746, 14-21 .
[Kay?k 2017] Kay?k, G.; Tuezuen, N.?.; Durdagi, S. Investigation of PDE5/PDE6 and PDE5/PDE11 selective potent tadalafil-like PDE5 inhibitors using combination of molecular modeling approaches, molecular fingerprint-based virtual screening protocols and structure-based pharmacophore development (2017), J. Enzyme Inhib. Med. Chem., 32, 311-330 .